adrenic acid
Homo sapiens, Comparative Toxicogenomics Database, MeSH C011395

Interactions in context:
- adrenic acid binds to and results in increased activity of RXRA protein (PMID 16258897)
